MNXR157636: Galactolipid galactosyltransferase(20:5(5Z,8Z,11Z,14Z,17Z)/16:0)

Reaction: Digalactosyl-diacylglycerol(20:5(5Z,8Z,11Z,14Z,17Z)/16:0) + 1,2-Diacyl-sn-glycerol (dihexadec-9-enoyl, n-C16:1) = 1,2-Diacyl-3-O-galactosyl-sn-glycerol(20:5(5Z,8Z,11Z,14Z,17Z)/16:0) + 1,2-Diacyl-3-beta-D-galactosyl-sn-glycerol (n-C16 1)
Not balanced or not checked.
Compounds:
- Digalactosyl-diacylglycerol(20:5(5Z,8Z,11Z,14Z,17Z)/16:0) (MNXM1092844; biggM:dgdg205n3160)
- 1,2-Diacyl-sn-glycerol (dihexadec-9-enoyl, n-C16:1) (MNXM3774; biggM:12dgr161), C35H64O5, charge 0, SMILES CCCCCCC=CCCCCCCCC(=O)OCC(CO)OC(=O)CCCCCCCC=CCCCCCC
- 1,2-Diacyl-3-O-galactosyl-sn-glycerol(20:5(5Z,8Z,11Z,14Z,17Z)/16:0) (MNXM1093377; biggM:mgdg205n3160)
- 1,2-Diacyl-3-beta-D-galactosyl-sn-glycerol (n-C16 1) (MNXM146469; biggM:mgdg161)

The same reaction in each source database:
- BiGG GGGT_EPA_PALM_4_h (Galactolipid galactosyltransferase(20:5(5Z,8Z,11Z,14Z,17Z)/16:0)): 1,2-Diacyl-sn-glycerol (dihexadec-9-enoyl, n-C16:1) + Digalactosyl-diacylglycerol(20:5(5Z,8Z,11Z,14Z,17Z)/16:0) = 1,2-Diacyl-3-beta-D-galactosyl-sn-glycerol (n-C16 1) + 1,2-Diacyl-3-O-galactosyl-sn-glycerol(20:5(5Z,8Z,11Z,14Z,17Z)/16:0)
